A drug

## Properties
- Formula: C12H12N2O2S
- Exact mass: 248.0619
- Mol weight: 248.30

## Efficacy
- Antibacterial, Coccidiostat (for poultry)

This drug is Sulfabenz (USAN/INN).
KEGG drug D05945

## Cross-references
- CAS: 127-77-5
- PubChem: 47207603
- PDB-CCD: VVM[PDBj]
- LigandBox: D05945
- NIKKAJI: J5.401A
